A KEGG ortholog group

Pathways
MAPK signaling pathway (map04010)
Calcium signaling pathway (map04020)
Synaptic vesicle cycle (map04721)
Retrograde endocannabinoid signaling (map04723)
Cholinergic synapse (map04725)
Serotonergic synapse (map04726)
GABAergic synapse (map04727)
Dopaminergic synapse (map04728)
map04900 (map04900)
Type II diabetes mellitus (map04930)
Huntington disease (map05016)
Prion disease (map05020)
Pathways of neurodegeneration - multiple diseases (map05022)
Morphine addiction (map05032)
Nicotine addiction (map05033)
Chemical carcinogenesis - receptor activation (map05207)

Diseases
Neurodevelopmental disorder with seizures and nonepileptic hyperkinetic movements (H02859)

Functional classification
KEGG Orthology (KO) > Brite Hierarchies > Protein families: signaling and cellular processes > Ion channels
Ion channels > Voltage-gated cation channels > Calcium channel, voltage-gated (Cav)

This ortholog is voltage-dependent calcium channel N type alpha-1B.
KEGG ortholog K04849
Symbol: CACNA1B, CAV2.2

Genes in model organisms
Homo sapiens (human): CACNA1B
Mus musculus (house mouse): Cacna1b
Rattus norvegicus (rat): Cacna1b
Danio rerio (zebrafish): cacna1ba, cacna1bb

Cross-references
GO: 0005245
TC: 1.A.1.11.9

References
Williams ME et al. Structure and functional expression of an omega-conotoxin-sensitive human N-type calcium channel. Science 257:389-95 (1992) PMID:1321501
Keum D et al. Voltage-dependent regulation of CaV2.2 channels by Gq-coupled receptor is facilitated by membrane-localized beta subunit. J Gen Physiol 144:297-309 (2014) doi:10.1085/jgp.201411245
